Candidate Homo sapiens genes, from OCR of the figure and alias matching: BAX, VIL1, CDK1

Caption: Schematic representation of the non-polyphenolic compounds’ major mechanisms of action on CRC cells. Non-polyphenolic compounds: (i) Determine cell cycle arrest by downregulating cyclin-dependent kinase 1 (CDK 1), (ii) induce apoptosis by upregulating B cell lymphoma 2 associated protein X (Bax), B cell lymphoma 2 (Blc-2) and by increasing the production of reactive oxygen species (ROS), (iii) exert anti-inflammatory effects by downregulating interleukin 1 (IL-1), interleukin 2 (IL-2), interleukin 6 (IL-6) and cyclooxygenase 2 (COX2), (iv) inhibit angiogenesis and invasion by downregulating matrix metalloproteinase 7 (MMP-7) and phosphoinositide 3-kinase (PKI3)/Protein kinase B (Akt) and (v) stop tumor initiation by altering the PKI3/Akt pathway.
Paper: Chemoprevention of Colorectal Cancer by Dietary Compounds. Teodora Costea, et al. Int J Mol Sci. 2018 Dec;19(12):3787. PMC6321468, Figure 2
Pathway figure: The non-polyphenolic compounds’ major mechanisms of action on CRC cells
